# Agtr1-Cav3 complex
Organism: Rattus norvegicus
Source: CORUM 5.0

Subunits:
1. Agtr1
2. Cav3